MNXR106773: S-adenosyl-L-methionine:anthranilate N-methyltransferase

Reaction: S-adenosyl-L-homocysteine (MNXM1102167) + H(+) (MNXM1) + N-methylanthranilate (MNXM3318) = S-adenosyl-L-methionine (MNXM1363767) + anthranilate (MNXM188)
Mass and charge balanced.
Compounds:
- S-adenosyl-L-homocysteine (MNXM1102167; chebi:57856), C14H20N6O5S, charge 0, SMILES NC1=NC=NC2=C1N=CN2[C@@H]1O[C@H](CSCC[C@H]([NH3+])C(=O)[O-])[C@@H](O)[C@H]1O
- H(+) (MNXM1; mnx:PROTON), H, charge 1, SMILES [H+]
- N-methylanthranilate (MNXM3318; chebi:36557), C8H8NO2, charge -1, SMILES CNC1=CC=CC=C1C(=O)[O-]
- S-adenosyl-L-methionine (MNXM1363767; chebi:59789), C15H23N6O5S, charge 1, SMILES C[S+](CC[C@H]([NH3+])C(=O)[O-])C[C@H]1O[C@@H](N2C=NC3=C2N=CN=C3N)[C@H](O)[C@@H]1O
- anthranilate (MNXM188; chebi:16567), C7H6NO2, charge -1, SMILES NC1=C(C(=O)[O-])C=CC=C1
EC numbers: 2.1.1.111 (anthranilate N-methyltransferase)

The same reaction in each source database:
- KEGG R00984 (S-adenosyl-L-methionine:anthranilate N-methyltransferase): S-Adenosyl-L-methionine + Anthranilate <=> S-Adenosyl-L-homocysteine + N-Methylanthranilate
- MetaCyc ANTHRANILATE-N-METHYLTRANSFERASE-RXN: S-adenosyl-L-methionine + anthranilate => H+ + S-adenosyl-L-homocysteine + N-methylanthranilate
- Rhea 12180: anthranilate + S-adenosyl-L-methionine = N-methylanthranilate + S-adenosyl-L-homocysteine + H(+)
- ModelSEED rxn00725 (S-Adenosyl-L-methionine:anthranilate N-methyltransferase; R00984; S-adenosyl-L-methionine:anthranilate N-methyltransferase; anthranilate N-methyltransferase; anthranilic acid N-methyltransferase): S-Adenosyl-L-methionine + Anthranilate = S-Adenosyl-homocysteine + H+ + N-Methylanthranilate
